N,N'-diphenyl-4-phenylenediamine
organism not stated, Comparative Toxicogenomics Database, MeSH C004845

Effects on cell and tissue processes:
- N,N'-diphenyl-4-phenylenediamine inhibits the reaction [allyl alcohol results in increased cell death], in Hepatocytes, Cells, Cultured (PMID 3421708)
- N,N'-diphenyl-4-phenylenediamine inhibits the reaction [allyl alcohol results in increased membrane lipid catabolic process], in Hepatocytes, Cells, Cultured (PMID 3421708)
